Caption: The left-side shows the melatonin biosynthesis pathway and the related cellular dynamic redox homeostasis under normal conditions, while the right-side displays other melatonin biosynthesis pathway and corresponding cellular dynamic redox homeostasis under BPA stress
Paper: Bisphenol A causes melatonin biosynthesis epigenetic reprogramming of melatonin biosynthesis genes in arabidopsis thaliana. Yu Zheng, et al. Commun Biol. 2025;8(NA). PMC12311042, F6
Pathway figure: Mechanism of plant adaptation to BPA stress through changes in melatonin production via epigenetic modification
